epimuqubilin A
Mus musculus, Comparative Toxicogenomics Database, MeSH C553039

Interactions in context:
- epimuqubilin A inhibits the reaction [Lipopolysaccharides results in increased phosphorylation of IKBKB protein] (PMID 22180763)
- epimuqubilin A inhibits the reaction [Lipopolysaccharides results in increased degradation of NFKBIA protein] (PMID 22180763)
- epimuqubilin A inhibits the reaction [Lipopolysaccharides results in increased expression of NOS2 mRNA] (PMID 22180763)
- epimuqubilin A inhibits the reaction [Lipopolysaccharides results in increased expression of NOS2 protein] (PMID 22180763)
- epimuqubilin A inhibits the reaction [Lipopolysaccharides results in increased expression of PTGS2 mRNA] (PMID 22180763)
- epimuqubilin A inhibits the reaction [Lipopolysaccharides results in increased expression of PTGS2 protein] (PMID 22180763)
- epimuqubilin A inhibits the reaction [Lipopolysaccharides results in increased localization of RELA protein] (PMID 22180763)
